Islet amyloid polypeptide (gene IAPP, UniProt Q28207, BMDBP02147)

Organism: Bos taurus
Type: enzyme
General function: Involved in hormone activity
Specific function: Selectively inhibits insulin-stimulated glucose utilization and glycogen deposition in muscle, while not affecting adipocyte glucose metabolism.

Associated metabolites
D-Glucose; Glycogen